Map7d2 (MGI:MGI:1917474)
GO-CAM causal activity model. Organism: Mus musculus.

Activities:
1. microtubule stabilizing activity, enabled by Map7d2 [direct assay: PMID 35470240]

Gene products: Map7d2